Glycan: (Gal)1 (GalNAc)1 (Glc)1 (GlcNAc)1 (Man)1 (P)1 (Cer)1
KEGG glycan G03640

Properties
Mass: 972.8 (Cer)
Composition: (Gal)1 (GalNAc)1 (Glc)1 (GlcNAc)1 (Man)1 (P)1 (Cer)1

Cross-references
CCSD
GlyTouCan: G32570GX
JCGGDB: JCGG-STR001179
